Ganglioside GT2(d20:1(4E))
==========================

SwissLipids class SLM:000758617.
Synonyms: N-acetyl-beta-D-galactosaminyl-(1->4)-[N-acetyl-alpha-neuraminosyl-(2->8)-N-acetyl-alpha-neuraminosyl-(2->8)-N-acetyl-alpha-neuraminosyl-(2->3)]-beta-D-galactosyl-(1->4)-beta-D-glucosyl-(1<->1')-ceramide(d20:1(4E))(3-)
Parent class: Ganglioside GT2
Formula: C74H121N5O42R
SMILES: [C@@H]1([C@@H]([C@H]([C@@H](O)[C@H](O1)CO)O)NC(C)=O)O[C@@H]2[C@H](O[C@]3(O[C@]([C@@H]([C@H](C3)O)NC(C)=O)([C@@H]([C@H](O[C@]4(O[C@]([C@@H]([C@H](C4)O)NC(C)=O)([C@@H]([C@@H](CO)O[C@]5(O[C@]([C@@H]([C@H](C5)O)NC(C)=O)([C@@H]([C@@H](CO)O)O)[H])C(=O)[O-])O)[H])C(=O)[O-])CO)O)[H])C(=O)[O-])[C@H]([C@H](O[C@@H]6[C@H](O[C@@H](OC[C@@H]([C@@H](/C=C/CCCCCCCCCCCCCCC)O)NC(=O)*)[C@@H]([C@H]6O)O)CO)O[C@@H]2CO)O
ChEBI: CHEBI:141752
Lipid structures in the class: 85